Pathway figure: Metabolic pathways and activity-dependent modulation of glutamate concentration in the human brain
Paper: Metabolic pathways and activity-dependent modulation of glutamate concentration in the human brain. Silvia Mangia, et al. Neurochem Res. ;37(11):2554-2561. PMC3489977, Figure 1

Caption: (A) Steady glutamate recycling. Glutamate cycling and MAS are stoichiometrically balanced. The two pools of intracellular glutamate (i.e. derived either from EAATs in astrocytes, PAG in neurons or cAAT in both cell types) might eventually undergo mixing. (B) Net glutamate synthesis. Pyruvate generated by glycolysis or glycogenolysis in astrocytes is transported inside mitochondria by monocarboxylate transporter (MCT). Pyruvate is then converted by PC to oxalacetate, whose carbons exit TCA cycle as AKG. Intramitochondrial AKG is exchanged with malate via oxoglutarate carrier (OGC). Subsequent countertransport of malate with phosphate through dicarboxylate carrier (DIC) ensures net AKG shuttle across mitochondria without net transfer of malate. Once in the cytosol, AKG is transaminated to glutamate by branched-chain aminotransferase (BCAT) or alanine aminotransferase (ALAT). Glutamate is aminated to glutamine by GS and exported to neurons. Dashed arrows show the alternative pathway requiring glutamate/hydroxyl carrier (GC). (C) Net glutamate oxidation. Cytosolic glutamate enters mitochondria via AGC1, though not directly, but after two transamination steps mediated by BCAT or ALAT and cAAT (the alternative pathway using GC is showed with dashed arrows). Carbons from intramitochondrially generated AKG exits TCA cycle as malate or oxalacetate, which are then converted to pyruvate. Transport of malate via dicarboxylate carrier (DIC) is required for net glutamate entry and exit to and from mitochondria (unless GC is operative, dashed arrows). Note that activity of mitochondrial GDH requires GC to balance stoichiometry.
